conserved hypothetical protein (PA0419); also called yggJ

Organism: Pseudomonas aeruginosa PAO1
Location: Cytoplasmic
General function: rRNA processing
Specific function: methyltransferase activity